# FadR regulon

Organism: Bacillus pumilus SAFR-032
Source: RegPrecise 3
Regulator type: Transcription factor
Regulation mode: repressor
Size: 14 genes in 5 operons
Method: comparative genomics reconstruction; positions are relative to the first gene's start codon

Regulated operons:
- lcfB. Site: ATGAATGGTTATTCATTCAT at -44 (score 6.5). Genes: lcfB (BPUM_0969): Long-chain-fatty-acid--CoA ligase (EC 6.2.1.3).
- fadN-fadA-fadE. Site: ATGAATGACTGTTCATTCAA at -39 (score 6.5). Genes: fadN (BPUM_2942): Enoyl-CoA hydratase (EC 4.2.1.17) / 3-hydroxyacyl-CoA dehydrogenase (EC 1.1.1.35); fadA (BPUM_2941): 3-ketoacyl-CoA thiolase (EC 2.3.1.16); fadE (BPUM_2940): Acyl-CoA dehydrogenase (EC 1.3.99.3).
- fadF-mmgA-mmgB-mmgC-acdA. Site: TTGACTGAATACTCATTCAT at -88 (score 6.6). Genes: fadF (BPUM_3374): Fe-S oxidoreductase; mmgA (BPUM_3373): Acetyl-CoA acetyltransferase (EC 2.3.1.9); mmgB (BPUM_3372): 3-hydroxybutyryl-CoA dehydrogenase (EC 1.1.1.157); mmgC (BPUM_3371): Acyl-CoA dehydrogenase, short-chain specific (EC 1.3.99.2); acdA (BPUM_3370): Acyl-CoA dehydrogenase (EC 1.3.99.-).
- fadR-fadB-etfB-etfA. Site: ATGAATGAATACTCATTCAA at -41 (score 6.8). Genes: fadR (BPUM_2512): Transcriptional regulator of fatty acids degradation, TetR family; fadB (BPUM_2511): Enoyl-CoA hydratase (EC 4.2.1.17); etfB (BPUM_2510): Electron transfer flavoprotein, beta subunit; etfA (BPUM_2509): Electron transfer flavoprotein, alpha subunit.
- ykuF. Site: ATGAATGAATAGTCATTCAA at -40 (score 6.7). Genes: ykuF (BPUM_1303): short chain dehydrogenase.

Biological process: Fatty acid degradation
Effector: Palmitoyl-CoA; Oleoyl-CoA
Regulator family: TetR
Regulator locus tag: BPUM_2512
Regulog: FadR - Bacillales
